ADAMTS-4 endopeptidase
EC 3.4.24.82
Class: Hydrolases > Acting on peptide bonds (peptidases) > Metalloendopeptidases
Also called: aggrecanase-1

Reaction:
Glutamyl endopeptidase
bonds cleaved include -Thr-Glu-Gly-Glu373!Ala-Arg-Gly-Ser- in the interglobular domain of mammalian aggrecan

Comment:
In peptidase family M12. Thought to be biologically significant for the degradation of the aggrecan component of cartilage matrix.

Orthologs:
a disintegrin and metalloproteinase with thrombospondin motifs 4 (ADAMTS4, K07764): human ADAMTS4

History:
EC 3.4.24.82 created 2003

References:
Westling J et al. ADAMTS4 cleaves at the aggrecanase site (Glu373-Ala374) and secondarily at the matrix metalloproteinase site (Asn341-Phe342) in the aggrecan interglobular domain. J Biol Chem 277:16059-66 (2002) PMID:11854269
